Trichothecin
KEGG compound C09742

[Properties]
  Formula: C19H24O5
  Exact mass: 332.1624
  Mol weight: 332.39

[Cross-references]
  CAS: 6379-69-7
  PubChem: 11930
  ChEBI: 69621
  KNApSAcK: C00003196
  NIKKAJI: J8.402F
